Fructose and mannose metabolism in Acinetobacter baumannii AYE
Subsystem of iCN718, a genome-scale metabolic model of Acinetobacter baumannii AYE. It holds 6 reactions and 16 genes.

1. Phosphomannomutase (PMANM), EC 5.4.2.8
   D-Mannose 1-phosphate <-> D-Mannose 6-phosphate  (cytosol)
   Genes: ABAYE_RS14575 or ABAYE_RS18855
   Rhea 11141, 11143; KEGG R01818; MetaNetX MNXR101729

2. Mannose-6-phosphate isomerase (MAN6PI), EC 5.3.1.8
   D-Mannose 6-phosphate <-> D-Fructose 6-phosphate  (cytosol)
   KEGG R01819; MetaNetX MNXR101382

3. D Fructose 1 phosphate D glyceraldehyde 3 phosphate lyase (FBA2), EC 4.1.2.13
   D-Fructose 1-phosphate -> Dihydroxyacetone phosphate + D-Glyceraldehyde  (cytosol)
   Genes: ABAYE_RS10665
   Rhea 30851, 30853; KEGG R02568; MetaNetX MNXR99460

4. L-fuculose 1-phosphate aldolase (FCLPA), EC 4.1.2.17
   L-Fuculose 1-phosphate <-> Dihydroxyacetone phosphate + L-Lactaldehyde  (cytosol)
   Genes: ABAYE_RS18215
   Rhea 12934, 12936; KEGG R02262; MetaNetX MNXR99470

5. Fructose-1-phosphate kinase (FRUK), EC 2.7.1.56
   ATP C10H12N5O13P3 + D-Fructose 1-phosphate -> ADP C10H12N5O10P2 + D-Fructose 1,6-bisphosphate + H+  (cytosol)
   Genes: ABAYE_RS08395
   Rhea 14216, 14213; MetaNetX MNXR99652

6. L-sorbosone dehydrogenase (SBDH)
   NADP+ + D-Sorbitol 6-phosphate <-> H+ + NADPH + Sorbose 1-phosphate  (cytosol)
   Genes: ABAYE_RS00775 or ABAYE_RS01085 or ABAYE_RS02940 or ABAYE_RS07200 or ABAYE_RS12975 or ABAYE_RS13055 or ABAYE_RS13080 or ABAYE_RS13105 or ABAYE_RS14190 or ABAYE_RS15895 or ABAYE_RS16800
   MetaNetX MNXR104278

Genes: ABAYE_RS14575, ABAYE_RS18855, ABAYE_RS10665, ABAYE_RS08395, ABAYE_RS18215, ABAYE_RS00775, ABAYE_RS01085, ABAYE_RS02940, ABAYE_RS07200, ABAYE_RS12975, ABAYE_RS13055, ABAYE_RS13080, ABAYE_RS13105, ABAYE_RS14190, ABAYE_RS15895, ABAYE_RS16800